Valine, leucine and isoleucine degradation in Komagataella phaffii GS115
Subsystem of OptFlux repository model iLC915, a genome-scale metabolic model of Komagataella phaffii GS115. It holds 25 reactions and 5 genes.

reaction | equation | compartment | EC | gene rule | PMID
r950: (R)-2,3-Dihydroxy-3-methylpentanoate hydro-lyase | (R)-2,3-Dihydroxy-3-methylpentanoate_C6H12O4 → H2O_H2O + (S)-3-Methyl-2-oxopentanoic acid_C6H10O3 | cytoplasm | - | - | -
r870: (3S)-3-Methyl-2-oxopentanoate carboxy-lyase | (S)-3-Methyl-2-oxopentanoic acid_C6H10O3 ⇌ CO2_CO2 + 2-Methylbutanal_C5H10O | cytoplasm | - | PAS_chr1-1_0360 | -
r533: L-Isoleucine:2-oxoglutarate aminotransferase | L-Glutamate_C5H9NO4 + (S)-3-Methyl-2-oxopentanoic acid_C6H10O3 ⇌ 2-Oxoglutarate_C5H6O5 + L-Isoleucine_C6H13NO2 | cytoplasm | - | PAS_chr4_0248 | -
r905: (2S,3S)-3-Hydroxy-2-methylbutanoyl-CoA hydro-liase | 2-Methylbut-2-enoyl-CoA_C26H42N7O17P3S + H2O_H2O → (2S,3S)-3-Hydroxy-2-methylbutanoyl-CoA_C26H44N7O18P3S | mitochondria | - | - | -
r60: (2S,3S)-3-hydroxy-2-methylbutanoyl-CoA:NAD+ oxidoreductase | (2S,3S)-3-Hydroxy-2-methylbutanoyl-CoA_C26H44N7O18P3S + NAD+_C21H28N7O14P2 ⇌ 2-Methylacetoacetyl-CoA_C26H42N7O18P3S + H+_H + NADH_C21H29N7O14P2 | mitochondria | - | - | -
r346: acetyl-CoA:propanoyl-CoA 2-C-acetyltransferase | 2-Methylacetoacetyl-CoA_C26H42N7O18P3S + CoA_C21H36N7O16P3S → Acetyl-CoA_C23H38N7O17P3S + Propanoyl-CoA_C24H40N7O17P3S | mitochondria | - | PAS_chr1-4_0304 | -
r47: 3-Hydroxy-2-methylpropanoate:NAD+ oxidoreductase | (S)-3-Hydroxyisobutyrate_C4H8O3 + NAD+_C21H28N7O14P2 ⇌ H+_H + (S)-Methylmalonate semialdehyde_C4H6O3 + NADH_C21H29N7O14P2 | mitochondria | - | - | -
r151: (S)-Methylmalonate semialdehyde:NAD+ oxidoreductase (CoA-propanoylating) | NAD+_C21H28N7O14P2 [cytoplasm] + CoA_C21H36N7O16P3S [mitochondria] + (S)-Methylmalonate semialdehyde_C4H6O3 [mitochondria] → H+_H [mitochondria] + CO2_CO2 [mitochondria] + Propanoyl-CoA_C24H40N7O17P3S [mitochondria] + NADH_C21H29N7O14P2 [mitochondria] | several | - | PAS_chr4_0470 | -
r1082: 3-Methylcrotonoyl-CoA:carbon-dioxide ligase (ADP-forming) | ATP_C10H16N5O13P3 + 3-Methylcrotonyl-CoA_C26H42N7O17P3S + CO2_CO2 → Orthophosphate_H3PO4 + ADP_C10H15N5O10P2 + 3-Methylglutaconyl-CoA_C27H42N7O19P3S | mitochondria | - | - | -
r907: (S)-3-Hydroxy-3-methylglutaryl-CoA hydro-lyase | H2O_H2O + 3-Methylglutaconyl-CoA_C27H42N7O19P3S ⇌ (S)-3-Hydroxy-3-methylglutaryl-CoA_C27H44N7O20P3S | mitochondria | - | - | -
r882: (S)-3-hydroxy-3-methylglutaryl-CoA acetoacetate-lyase | (S)-3-Hydroxy-3-methylglutaryl-CoA_C27H44N7O20P3S → Acetoacetate_C4H6O3 + Acetyl-CoA_C23H38N7O17P3S | mitochondria | - | - | -
r906: (S)-3-Hydroxyisobutyryl-CoA hydro-lyase | 2-Methylprop-2-enoyl-CoA_C25H40N7O17P3S + H2O_H2O → (S)-3-Hydroxyisobutyryl-CoA_C25H42N7O18P3S | mitochondria | - | - | -
r698: (S)-3-Hydroxyisobutyryl-CoA hydrolase | (S)-3-Hydroxyisobutyryl-CoA_C25H42N7O18P3S + H2O_H2O → CoA_C21H36N7O16P3S + (S)-3-Hydroxyisobutyrate_C4H8O3 | mitochondria | - | PAS_chr3_0937 | -
r349: (S)-2-methylbutanoyl-CoA:enzyme N6-(dihydrolipoyl)lysine S-(2-methylbutanoyl)transferase | CoA_C21H36N7O16P3S + [Dihydrolipoyllysine-residue (2-methylpropanoyl)transferase] S-(2-methylbutanoyl)dihydrolipoyllysine_C13H24NO2S2R → (S)-2-Methylbutanoyl-CoA_C26H44N7O17P3S + Enzyme N6-(dihydrolipoyl)lysine_C8H16NOS2R | mitochondria | - | - | -
r230: (S)-2-methylbutanoyl-CoA:acceptor 2,3-oxidoreductase | (S)-2-Methylbutanoyl-CoA_C26H44N7O17P3S + NAD+_C21H28N7O14P2 → 2-Methylbut-2-enoyl-CoA_C26H42N7O17P3S + H+_H + NADH_C21H29N7O14P2 | mitochondria | - | - | -
r348: 2-methylpropanoyl-CoA:enzyme N6-(dihydrolipoyl)lysine S-(2-methylpropanoyl)transferase | [Dihydrolipoyllysine-residue (2-methylpropanoyl)transferase] S-(2-methylpropanoyl)dihydrolipoyllysine_C12H22NO2S2R + CoA_C21H36N7O16P3S → 2-Methylpropanoyl-CoA_C25H42N7O17P3S + Enzyme N6-(dihydrolipoyl)lysine_C8H16NOS2R | mitochondria | - | - | -
r229: 2-methylpropanoyl-CoA:(acceptor) 2,3-oxidoreductase | 2-Methylpropanoyl-CoA_C25H42N7O17P3S + NAD+_C21H28N7O14P2 → 2-Methylprop-2-enoyl-CoA_C25H40N7O17P3S + H+_H + NADH_C21H29N7O14P2 | mitochondria | - | - | -
r350: 3-methylbutanoyl-CoA:enzyme N6-(dihydrolipoyl)lysine S-(3-methylbutanoyl)transferase | CoA_C21H36N7O16P3S + [Dihydrolipoyllysine-residue (2-methylpropanoyl)transferase] S-(3-methylbutanoyl)dihydrolipoyllysine_C13H24NO2S2R → Enzyme N6-(dihydrolipoyl)lysine_C8H16NOS2R + 3-Methylbutanoyl-CoA_C26H44N7O17P3S | mitochondria | - | - | -
r231: 3-Methylbutanoyl-CoA:(acceptor) 2,3-oxidoreductase | 3-Methylbutanoyl-CoA_C26H44N7O17P3S + NAD+_C21H28N7O14P2 → H+_H + 3-Methylcrotonyl-CoA_C26H42N7O17P3S + NADH_C21H29N7O14P2 | mitochondria | - | - | -
r177: 3-methyl-2-oxobutanoate dehydrogenase | 4-Methyl-2-oxopentanoate_C6H10O3 + Thiamin diphosphate_C12H19N4O7P2S → 3-Methyl-1-hydroxybutyl-ThPP_C17H29N4O8P2S + CO2_CO2 | mitochondria | - | - | -
r178: 3-methyl-2-oxobutanoate dehydrogenase | 3-Methyl-1-hydroxybutyl-ThPP_C17H29N4O8P2S + Enzyme N6-(lipoyl)lysine_C8H14NOS2R → [Dihydrolipoyllysine-residue (2-methylpropanoyl)transferase] S-(3-methylbutanoyl)dihydrolipoyllysine_C13H24NO2S2R + Thiamin diphosphate_C12H19N4O7P2S | mitochondria | - | - | -
r179: 3-methyl-2-oxobutanoate dehydrogenase | (S)-3-Methyl-2-oxopentanoic acid_C6H10O3 + Thiamin diphosphate_C12H19N4O7P2S → CO2_CO2 + 2-Methyl-1-hydroxybutyl-ThPP_C17H29N4O8P2S | mitochondria | - | - | -
r180: 3-methyl-2-oxobutanoate dehydrogenase (2-methylpropanoyl-transferring) | Enzyme N6-(lipoyl)lysine_C8H14NOS2R + 2-Methyl-1-hydroxybutyl-ThPP_C17H29N4O8P2S → [Dihydrolipoyllysine-residue (2-methylpropanoyl)transferase] S-(2-methylbutanoyl)dihydrolipoyllysine_C13H24NO2S2R + Thiamin diphosphate_C12H19N4O7P2S | mitochondria | - | - | -
r175: 3-methyl-2-oxobutanoate dehydrogenase | 3-Methyl-2-oxobutanoic acid_C5H8O3 + Thiamin diphosphate_C12H19N4O7P2S → 2-Methyl-1-hydroxypropyl-ThPP_C16H27N4O8P2S + CO2_CO2 | mitochondria | - | - | -
r176: 3-methyl-2-oxobutanoate dehydrogenase | Enzyme N6-(lipoyl)lysine_C8H14NOS2R + 2-Methyl-1-hydroxypropyl-ThPP_C16H27N4O8P2S → [Dihydrolipoyllysine-residue (2-methylpropanoyl)transferase] S-(2-methylpropanoyl)dihydrolipoyllysine_C12H22NO2S2R + Thiamin diphosphate_C12H19N4O7P2S | mitochondria | - | - | -